MNXR174538: Mg2+-ATPase

Reaction: H(+) (MNXM1) [side 1] + ADP (MNXM40333) [side 1] + 1-linoleoyl-2-(3E)-hexadecenoyl-phosphatidylglycerol (MNXM7979) [side 2] + phosphate (MNXM9) [side 1] = ATP (MNXM3) [side 1] + 1-linoleoyl-2-(3E)-hexadecenoyl-phosphatidylglycerol (MNXM7979) [side 1] + H2O (WATER) [side 1]
Mass and charge balanced. Transport between compartments.
Compounds:
- H(+) (MNXM1; mnx:PROTON), H, charge 1, SMILES [H+]
- ADP (MNXM40333; chebi:456216), C10H12N5O10P2, charge -3, SMILES NC1=NC=NC2=C1N=CN2[C@@H]1O[C@H](COP(=O)([O-])OP(=O)([O-])[O-])[C@@H](O)[C@H]1O
- 1-linoleoyl-2-(3E)-hexadecenoyl-phosphatidylglycerol (MNXM7979; metacycM:CPD-2185), C40H72O10P, charge -1, SMILES CCCCC/C=C\C/C=C\CCCCCCCC(=O)OC[C@H](COP(=O)([O-])OC[C@@H](O)CO)OC(=O)C/C=C/CCCCCCCCCCCC
- phosphate (MNXM9; chebi:43474), HO4P, charge -2, SMILES [H]OP(=O)([O-])[O-]
- ATP (MNXM3; chebi:30616), C10H12N5O13P3, charge -4, SMILES NC1=NC=NC2=C1N=CN2[C@@H]1O[C@H](COP(=O)([O-])OP(=O)([O-])OP(=O)([O-])[O-])[C@@H](O)[C@H]1O
- H2O (WATER; mnx:WATER), H2O, charge 0, SMILES [H]O[H]
EC numbers: 3.6.3.1 (Transferred entry: 7.6.2.1)

The same reaction in each source database:
- ModelSEED rxn18211 (Mg2+-ATPase; 3.6.3.1-RXN.ce.metaexp.CPD-2185_CPD-2185; ATP phosphohydrolase (phospholipid-flipping); aminophospholipid-transporting ATPase; flippase; phospholipid-translocating ATPase): H2O [inside] + ATP [inside] + 1-(9Z,12Z-octadecadienoyl)-2-(3E-hexadecenoyl)-sn-glycero-3-phospho-(1'-sn-glycerol) [inside] = ADP [inside] + Phosphate [inside] + H+ [inside] + 1-(9Z,12Z-octadecadienoyl)-2-(3E-hexadecenoyl)-sn-glycero-3-phospho-(1'-sn-glycerol) [outside]
